transcriptional regulator PcaR (pcaR, PA0155)

Organism: Pseudomonas aeruginosa PAO1
Location: Cytoplasmic
General function: regulation of transcription, DNA-templated, carbon utilization, cellular catabolic process, positive regulation of transcription, DNA-templated, protocatechuate metabolic process
Specific function: DNA binding

Gene Ontology
Function: DNA binding
Process: regulation of transcription, DNA-templated; carbon utilization; cellular catabolic process; positive regulation of transcription, DNA-templated; protocatechuate metabolic process